Relations of Homo sapiens DEFB132 in Comparative Toxicogenomics Database, through Pathway Commons

DEFB132 is affected by 17beta-hydroxy-5alpha-androstan-3-one [PMID 29581250]; Resveratrol [PMID 23557933]; benzo[a]pyrene [PMID 27901495]; fonofos [PMID 22847954]; methotrexate [PMID 24449571]; parathion [PMID 22847954]; sodium arsenite [PMID 29301061]; tebuconazole [PMID 30458266]; terbufos [PMID 22847954]; testosterone [PMID 33359661].